Ap4m1 (MGI:MGI:1337063)
GO-CAM causal activity model. Organism: Mus musculus.

Annotated activities:
- Ap4m1 acts causally upstream of or within vesicle-mediated transport [PMID 9714600]
- Ap4m1 acts causally upstream of or within intracellular protein transport [PMID 9714600]
Other statements:
- Ap4m1 (located in trans-Golgi network) [PMID 9714600]